IRGQ (immunity-related GTPase family, Q)
Signalling relations curated in SPIKE. Organism: Homo sapiens.

- Interacts with: GABARAPL2 (Y2H) [PMID 17145710, 17353931]